Regulator: SOS1
Type: protein
Organism: Homo sapiens
Identifier: Q07889
Protein name: Son of sevenless homolog 1

Targets:
1. SOS1 up-regulates the activity of HRAS as a guanine nucleotide exchange factor. PMID 23132018
2. SOS1 up-regulates KRAS as a guanine nucleotide exchange factor. PMID 25624485
3. SOS1 up-regulates the activity of NRAS as a guanine nucleotide exchange factor. PMID 11560935, PMID 21779497